S100A8/A9 Molecular Complexes Promote Cancer Migration and Invasion via the p38 MAPK Pathway in Nasopharyngeal Carcinoma
S100A8/A9 Molecular Complexes Promote Cancer Migration and Invasion via the p38 MAPK Pathway in Nasopharyngeal Carcinoma. Ning Xu, et al. Bioinorg Chem Appl. 2021;2021:9913794. PMC8245251, F5

A hypothesis for the association between SA100A8/A9 proteins and NPC.
